9 reactions in ModelSEED biochemistry, ordered through shared intermediates.

1. chorismate pyruvate-lyase (4-hydroxybenzoate-forming) (rxn00966): Chorismate => Pyruvate + 4-Hydroxybenzoate. EC 4.1.3.40
2. unnamed reaction (rxn47363): S-Adenosyl-L-methionine + 4-Hydroxybenzoate <=> S-Adenosyl-homocysteine + 4-hydroxybenzoate methyl ester. EC 2.1.1.M17
3. unnamed reaction (rxn42593): dTDP-rhamnose + 4-hydroxybenzoate methyl ester => H+ + dTDP + 4-O-(alpha-L-rhamnopyranosyl)-hydroxybenzoate methyl ester. EC 2.4.1.M3; dG'0 -20.9 +/- 0.7 kcal/mol (eQuilibrator)
4. unnamed reaction (rxn44062): S-Adenosyl-L-methionine + 4-O-(alpha-L-rhamnopyranosyl)-hydroxybenzoate methyl ester <=> S-Adenosyl-homocysteine + H+ + O-methyl-4-O-(2-O-methyl-alpha-L-rhamnopyranosyl)-hydroxybenzoate
5. unnamed reaction (rxn44860): dTDP-rhamnose + O-methyl-4-O-(2-O-methyl-alpha-L-rhamnopyranosyl)-hydroxybenzoate <=> H+ + dTDP + O-methyl-4-O-[alpha-L-rhamnopyranosyl-(1->3)-2-O-methyl-alpha-L-rhamnopyranosyl]-hydroxybenzoate. EC 2.4.1.M4; dG'0 -4.0 +/- 0.7 kcal/mol (eQuilibrator)
6. unnamed reaction (rxn44258): GDP-beta-L-fucose + O-methyl-4-O-[alpha-L-rhamnopyranosyl-(1->3)-2-O-methyl-alpha-L-rhamnopyranosyl]-hydroxybenzoate <=> GDP + H+ + O-methyl-4-O-[alpha-L-fucopyranosyl-(1->3)-alpha-L-rhamnopyranosyl-(1->3)-2-O-methyl-alpha-L-rhamnopyranosyl]-hydroxybenzoate. dG'0 -2.1 +/- 0.6 kcal/mol (eQuilibrator)
7. unnamed reaction (rxn42437): S-Adenosyl-L-methionine + O-methyl-4-O-[alpha-L-fucopyranosyl-(1->3)-alpha-L-rhamnopyranosyl-(1->3)-2-O-methyl-alpha-L-rhamnopyranosyl]-hydroxybenzoate <=> S-Adenosyl-homocysteine + H+ + O-methyl-4-O-[2-O-methyl-alpha-L-fucopyranosyl-(1->3)-alpha-L-rhamnopyranosyl-(1->3)-2-O-methyl-alpha-L-rhamnopyranosyl]-hydroxybenzoate. EC 2.1.1.M14
8. unnamed reaction (rxn48450): S-Adenosyl-L-methionine + O-methyl-4-O-[2-O-methyl-alpha-L-fucopyranosyl-(1->3)-alpha-L-rhamnopyranosyl-(1->3)-2-O-methyl-alpha-L-rhamnopyranosyl]-hydroxybenzoate <=> S-Adenosyl-homocysteine + H+ + O-methyl-4-O-[2,4-di-O-methyl-alpha-L-fucopyranosyl-(1->3)-alpha-L-rhamnopyranosyl-(1->3)-2-O-methyl-alpha-L-rhamnopyranosyl]-hydroxybenzoate
9. unnamed reaction (rxn47933): S-Adenosyl-L-methionine + O-methyl-4-O-[2,4-di-O-methyl-alpha-L-fucopyranosyl-(1->3)-alpha-L-rhamnopyranosyl-(1->3)-2-O-methyl-alpha-L-rhamnopyranosyl]-hydroxybenzoate <=> S-Adenosyl-homocysteine + H+ + O-methyl-4-O-[2,3,4-tri-O-methyl-alpha-L-fucopyranosyl-(1->3)-alpha-L-rhamnopyranosyl-(1->3)-2-O-methyl-alpha-L-rhamnopyranosyl]-hydroxybenzoate

Name of this MetaCyc pathway: p-HBAD biosynthesis
Classes: Fatty Acid and Lipid Biosynthesis
Contains: 4-hydroxybenzoate biosynthesis II (bacteria)